Organism: Saccharomyces cerevisiae S288C
Source: YHTP2008, clusters from affinity purification and mass spectrometry

Subunits:
- GSY1
- GSY2

Complex: High-throughput cluster 220